Organism: Deinococcus deserti (strain DSM 17065 / CIP 109153 / LMG 22923 / VCD115)

Sub-pathway: (S)-dihydroorotate from bicarbonate
Step 1 of 3: Carbamoyl phosphate synthase large chain, gene carB (Deide_00700), UniProt C1CXR4, EC 6.3.4.16, 6.3.5.5
  hydrogencarbonate + L-glutamine + 2 ATP + H2O = carbamoyl phosphate + L-glutamate + 2 ADP + phosphate + 2 H(+) [RHEA:18633]
  hydrogencarbonate + NH4(+) + 2 ATP = carbamoyl phosphate + 2 ADP + phosphate + 2 H(+) [RHEA:18029]
  Cofactors: Mg(2+), Mn(2+)
  Function: Large subunit of the glutamine-dependent carbamoyl phosphate synthetase (CPSase). CPSase catalyzes the formation of carbamoyl phosphate from the ammonia moiety of glutamine, carbonate, and phosphate donated by ATP, constituting the first step of 2 biosynthetic pathways, one leading to arginine and/or urea and the other to pyrimidine nucleotides. The large subunit (synthetase) binds the substrates ammonia (free or transferred from glutamine from the small subunit), hydrogencarbonate and ATP and carries out an ATP-coupled ligase reaction, activating hydrogencarbonate by forming carboxy phosphate which reacts with ammonia to form carbamoyl phosphate.
  Evidence for the pathway: by sequence model

Sub-pathway: orotate from (S)-dihydroorotate (quinone route)
Step 1 of 1: Dihydroorotate dehydrogenase (quinone), gene pyrD (Deide_18190), UniProt C1CX89, EC 1.3.5.2
  (S)-dihydroorotate + a quinone = orotate + a quinol [RHEA:30187]
  Cofactors: FMN
  Location: Cell membrane; Peripheral membrane protein
  Evidence for the pathway: by sequence model

Pathway: UMP biosynthesis via de novo pathway (pyrimidine metabolism) in Deinococcus deserti (strain DSM 17065 / CIP 109153 / LMG 22923 / VCD115).
